Casp9 (MGI:MGI:1277950)
GO-CAM causal activity model. Organism: Mus musculus.

Annotated activities:
- Casp9 has cysteine-type endopeptidase activity [direct assay: PMID 16183742]
- Casp9 acts causally upstream of or within obsolete positive regulation of cysteine-type endopeptidase activity (occurs in fibroblast; input Casp12) [mutant phenotype: PMID 15776018]
- Casp9 acts causally upstream of or within positive regulation of neuron apoptotic process (occurs in nervous system) [genetic interaction: PMID 11150333]
- Casp9 acts causally upstream of or within DNA damage response (occurs in neuron; occurs in telencephalon) [mutant phenotype: PMID 11092819]
- Casp9 acts causally upstream of or within apoptotic process (occurs in fibroblast) [direct assay: PMID 12847083]
- Casp9 acts causally upstream of or within apoptotic process (occurs in epithelial cell; occurs in uterus) [direct assay: PMID 17901126]
- Casp9 acts causally upstream of or within apoptotic process [mutant phenotype: PMID 16469926]
- Casp9 acts causally upstream of or within obsolete positive regulation of cysteine-type endopeptidase activity (occurs in fibroblast; input Casp3) [mutant phenotype: PMID 15776018]
- Casp9 acts causally upstream of or within positive regulation of neuron apoptotic process (occurs in telencephalon) [mutant phenotype: PMID 11092819]
- Casp9 acts causally upstream of or within response to UV [mutant phenotype: PMID 11092819]
- Casp9 acts causally upstream of or within proteolysis [automatically integrated combinatorial: PMID 12819136]
- Casp9 has peptidase activity [automatically integrated combinatorial: PMID 12819136]
- Casp9 has protein binding; input Vcp [physical interaction: PMID 14561754]
- Casp9 has protein binding; input Pdcd6 [physical interaction: PMID 14561754]
Other statements:
- Casp9 (located in cytosol (part of fibroblast)) [direct assay: PMID 15271982]
- Casp9 (located in nucleus (part of fibroblast)) [direct assay: PMID 15271982]